Relations between molecules in a Homo sapiens pathway from NCI Pathway Interaction Database (part 2 of 2).
Pathway Commons derived these pairs by rule from the database's reactions. Any PMIDs belong to those reactions, and may not test the pair.

- PIK3R1 changes the state of ABI1 [PMID 1372019, 1374684, 1381348, 1652056, 2466336, 2833705 and 169 more]; ABI2, WASF1 [PMID 1372019, 1374684, 1381348, 1652056, 2466336, 2833705 and 157 more]; ADAP1 [PMID 1652056, 7982920, 8052307, 8744948, 9029085, 9307042 and 26 more]; AKT1 [PMID 1372019, 1374684, 1381348, 1652056, 2466336, 2833705 and 1447 more]; AKT2 [PMID 1372019, 1374684, 1381348, 1652056, 2466336, 2833705 and 157 more]; AKT3 [PMID 1372019, 1374684, 1381348, 1652056, 2466336, 2833705 and 150 more]; APC, ARHGEF4 [PMID 1652056, 7982920, 8052307, 8744948, 9029085, 9307042 and 26 more]; ARAP3 [PMID 1652056, 7982920, 8052307, 8744948, 9029085, 9307042 and 26 more]; ARF6 [PMID 1652056, 7982920, 8052307, 8744948, 9029085, 9307042 and 40 more]; BRK1, CYFIP2, NCKAP1, WASF2 [PMID 1372019, 1374684, 1381348, 1652056, 2466336, 2833705 and 165 more]; BTK [PMID 1372019, 1374684, 1381348, 1652056, 2466336, 2833705 and 169 more]; CYTH1 [PMID 1652056, 7982920, 8052307, 8744948, 9029085, 9072969 and 27 more]; CYTH2 [PMID 1652056, 7982920, 8052307, 8744948, 9029085, 9072969 and 29 more]; CYTH3 [PMID 1652056, 7982920, 8052307, 8744948, 9029085, 9072969 and 30 more]; DOK1 [PMID 1652056, 7982920, 8052307, 8744948, 9029085, 9307042 and 27 more]; EPS8 [PMID 1652056, 7982920, 8052307, 8744948, 9029085, 9307042 and 31 more]; GAB1 [PMID 1372019, 1374684, 1381348, 1652056, 2466336, 2833705 and 153 more]; GSN, PIK3CA [PMID 1652056, 7982920, 8052307, 8744948, 9029085, 9307042 and 25 more]; HRAS [PMID 1549362, 1652056, 2116237, 2121370, 2833817, 7637787 and 57 more]; ITK [PMID 1372019, 1374684, 1381348, 1652056, 2466336, 2833705 and 153 more]; MTOR [PMID 1652056, 7982920, 8052307, 8744948, 9029085, 9307042 and 29 more]; PDPK1 [PMID 1372019, 1374684, 1381348, 1652056, 2466336, 2833705 and 153 more]; PRKCZ [PMID 1334462, 2196173, 7737351, 9029085, 10082559, 10891480 and 5 more]; RAC1 [PMID 1372019, 1374684, 1381348, 1652056, 2466336, 2833705 and 351 more]; SGK1 [PMID 1652056, 7982920, 8052307, 8744948, 9029085, 9307042 and 27 more]; SOS1 [PMID 1372019, 1374684, 1381348, 1652056, 2466336, 2833705 and 173 more]; VAV2 [PMID 1372019, 1374684, 1381348, 1652056, 2466336, 2833705 and 162 more].
- PLD1 changes the state of SOS1 [PMID 1637333, 2123453, 7876145, 9797479, 9837959, 12429840 and 2 more].
- PLD2 changes the state of MAPK1, MAPK3 [PMID 1330321, 7898932, 7992057, 8223433, 8226933, 8248196 and 69 more]; SOS1 [PMID 1637333, 2123453, 7876145, 9797479, 9837959, 12429840 and 2 more].
- PPP2CA changes the state of KSR1 [PMID 11741534, 12932319, 12932339, 15664191, 21779496]; RAF1 [PMID 7760835, 8601312, 8637718, 10205168, 11325826, 11494123 and 26 more]; SFN, YWHAE, YWHAG, YWHAH, YWHAQ, YWHAZ [PMID 7760835, 8601312, 10205168, 12932319, 15664191, 19541618 and 2 more]; YWHAB [PMID 7760835, 8601312, 8637718, 10205168, 11325826, 11494123 and 27 more].
- PPP2R1A changes the state of KSR1 [PMID 11741534, 12932319, 12932339, 15664191, 21779496]; RAF1 [PMID 7760835, 8601312, 8637718, 10205168, 11325826, 11494123 and 27 more]; SFN, YWHAE, YWHAG, YWHAH, YWHAQ, YWHAZ [PMID 7760835, 8601312, 10205168, 12932319, 15664191, 19541618 and 2 more]; YWHAB [PMID 7760835, 8601312, 8637718, 10205168, 11325826, 11494123 and 27 more].
- PPP2R2A changes the state of RAF1 [PMID 12932319, 16239230]; SFN, YWHAB, YWHAE, YWHAG, YWHAH, YWHAQ, YWHAZ [PMID 12932319].
- PRKCA changes the state of MAPK1, MAPK3 [PMID 1330321, 7898932, 7992057, 8223433, 8226933, 8248196 and 70 more]; PLD1 [PMID 7812007, 8692878, 9989263, 10441128, 10747870, 12429840]; PLD2 [PMID 12446727, 15979581, 16873675].
- PRKCZ changes the state of RAF1 [PMID 8321321, 10341237, 10707049, 10891480, 11237210, 12551925 and 3 more].
- RAC1 changes the state of ABI1, WASF2 [PMID 11777939, 12181570, 14765121, 15039778, 15048123, 15657136 and 5 more]; BRK1, CYFIP2, NCKAP1 [PMID 11777939, 12181570, 14765121, 15039778, 15048123, 15657136 and 6 more]; MAP2K4 [PMID 7600582, 7992057, 8910292, 9305638, 9889102, 10385525 and 10 more]; MAP3K1 [PMID 7600581, 7600582, 7992057, 8910292, 9305638, 9487126 and 10 more].
- RAF1 changes the state of MAP2K1 [PMID 1330321, 7565670, 7565795, 7706312, 7731720, 7731726 and 200 more]; MAP2K2 [PMID 7565670, 7565795, 7706312, 7731720, 7760801, 7760835 and 78 more]; MAPK1, MAPK3 [PMID 1330321, 3287375, 7898932, 7992057, 8223433, 8226933 and 103 more].
- RALGDS changes the state of RALA [PMID 11889038, 15034142].
- RICTOR changes the state of AKT1 [PMID 9736715, 10570282, 10574698, 10949937, 11136732, 11313365 and 28 more].
- RIN1 changes the state of RAB5A [PMID 1516130, 1900457, 2115402, 9323142, 10818110, 11099046 and 14 more].
- RPS6KA3 changes the state of CREB1 [PMID 1545823, 2052361, 2573431, 7551568, 7608156, 7798217 and 138 more]; SRF [PMID 8413226, 10716983].
- SOS1 changes the state of ABI1, BRK1, CYFIP2, NCKAP1, WASF2 [PMID 1374684, 1381348, 1652056, 2466336, 2833705, 7543144 and 159 more]; ABI2, WASF1 [PMID 1374684, 1381348, 1652056, 2466336, 2833705, 7543144 and 151 more]; ADAP1 [PMID 1652056, 7982920, 8052307, 9029085, 9307042, 9593664 and 24 more]; AKT1 [PMID 1374684, 1381348, 1652056, 2466336, 2833705, 7543144 and 193 more]; AKT2 [PMID 1374684, 1381348, 1652056, 2466336, 2833705, 7543144 and 149 more]; AKT3 [PMID 1374684, 1381348, 1652056, 2466336, 2833705, 7543144 and 144 more]; APC, ARHGEF4 [PMID 1652056, 7982920, 8052307, 9029085, 9307042, 9593664 and 24 more]; ARAP3 [PMID 1652056, 7982920, 8052307, 9029085, 9307042, 9593664 and 24 more]; ARF6 [PMID 1652056, 7982920, 8052307, 9029085, 9307042, 9593664 and 27 more]; BTK [PMID 1374684, 1381348, 1652056, 2466336, 2833705, 7518558 and 152 more]; CYTH1 [PMID 1652056, 7982920, 8052307, 9029085, 9072969, 9307042 and 25 more]; CYTH2 [PMID 1652056, 7982920, 8052307, 9029085, 9072969, 9307042 and 27 more]; CYTH3 [PMID 1652056, 7982920, 8052307, 9029085, 9072969, 9307042 and 28 more]; DOK1 [PMID 1652056, 7982920, 8052307, 9029085, 9307042, 9593664 and 26 more]; GAB1 [PMID 1374684, 1381348, 1652056, 2466336, 2833705, 7543144 and 147 more]; GSN [PMID 1652056, 7982920, 8052307, 8744948, 9029085, 9307042 and 24 more]; HRAS [PMID 1371879, 1377053, 1379346, 1460037, 1532814, 1549362 and 261 more]; ITK [PMID 1652056, 7518558, 7982920, 8052307, 8629002, 8630736 and 29 more]; KRAS [PMID 1371879, 1377053, 1460037, 1532814, 1569084, 1604323 and 153 more]; MTOR [PMID 1614535, 1652056, 7982920, 8052307, 9029085, 9307042 and 30 more]; NRAS [PMID 1371879, 1377053, 1460037, 1532814, 1569084, 1604323 and 150 more]; PDPK1 [PMID 1374684, 1381348, 1652056, 2466336, 2833705, 7543144 and 146 more]; PIK3CA [PMID 1375946, 1381348, 1652056, 1718989, 7499247, 7513258 and 55 more]; PRKCZ [PMID 7612269, 7737351, 8034732, 9029085, 10082559, 10891480 and 5 more]; RAC1 [PMID 1374684, 1381348, 1652056, 2466336, 2833705, 7479768 and 369 more]; SGK1 [PMID 1652056, 7982920, 8052307, 9029085, 9307042, 9593664 and 25 more]; VAV2 [PMID 1374684, 1381348, 1652056, 2466336, 2833705, 7543144 and 145 more].
- SRC changes the state of ABI1 [PMID 1374684, 1381348, 1652056, 2466336, 2833705, 7543144 and 163 more]; ABI2 [PMID 1374684, 1381348, 1652056, 2466336, 2833705, 7543144 and 151 more]; ADAP1 [PMID 1652056, 7982920, 8052307, 9029085, 9307042, 9593664 and 24 more]; AKT1 [PMID 1374684, 1381348, 1652056, 2466336, 2833705, 7543144 and 192 more]; AKT2 [PMID 1374684, 1381348, 1652056, 2466336, 2833705, 7543144 and 152 more]; AKT3 [PMID 1374684, 1381348, 1652056, 2466336, 2833705, 7543144 and 147 more]; APC [PMID 1652056, 7982920, 8052307, 9029085, 9307042, 9593664 and 24 more]; ARAP3 [PMID 1652056, 7982920, 8052307, 9029085, 9307042, 9593664 and 24 more]; ARF6 [PMID 1652056, 7982920, 8052307, 9029085, 9307042, 9417041 and 39 more]; ARHGEF4 [PMID 1652056, 7982920, 8052307, 9029085, 9307042, 9593664 and 25 more]; BRK1, CYFIP2, NCKAP1, WASF2 [PMID 1374684, 1381348, 1652056, 2466336, 2833705, 7543144 and 159 more]; BTK [PMID 1374684, 1381348, 1652056, 2466336, 2833705, 7543144 and 159 more]; CHN2 [PMID 1708307, 8125934, 8316840, 8903320, 9115251, 9398617 and 15 more]; CYTH1 [PMID 1652056, 7982920, 8052307, 9029085, 9072969, 9307042 and 25 more]; CYTH2 [PMID 1652056, 7982920, 8052307, 9029085, 9072969, 9307042 and 27 more]; CYTH3 [PMID 1652056, 7982920, 8052307, 9029085, 9072969, 9307042 and 28 more]; DOK1 [PMID 1652056, 7982920, 8052307, 9029085, 9307042, 9593664 and 47 more]; EPS8 [PMID 1652056, 7982920, 8052307, 9029085, 9307042, 9593664 and 52 more]; F2RL2 [PMID 17053785, 19609305]; GAB1 [PMID 1374684, 1381348, 1652056, 2466336, 2833705, 7543144 and 202 more]; GSN [PMID 1652056, 7982920, 8052307, 8744948, 9029085, 9307042 and 27 more]; HRAS [PMID 1379346, 1549362, 1604323, 1652056, 1708307, 2116237 and 169 more]; ITK [PMID 1374684, 1381348, 1652056, 2466336, 2833705, 7543144 and 147 more]; MAP2K1 [PMID 1330321, 7565670, 7565795, 7731720, 7929275, 7935411 and 44 more]; MTOR [PMID 1652056, 7982920, 8052307, 9029085, 9307042, 9593664 and 27 more]; PDPK1 [PMID 1374684, 1381348, 1652056, 2466336, 2833705, 7543144 and 154 more]; PIK3CA [PMID 1652056, 7982920, 8052307, 9029085, 9307042, 9593664 and 35 more]; PRKCA [PMID 1334462, 1708307, 2196173, 8125934, 8316840, 8319594 and 26 more]; PRKCD [PMID 1334462, 1708307, 2196173, 7499357, 7935392, 8125934 and 103 more]; RAC1 [PMID 1374684, 1381348, 1652056, 2466336, 2833705, 7479768 and 323 more].
- SRC changes the state of SGK1 [PMID 1652056, 7982920, 8052307, 9029085, 9307042, 9593664 and 25 more]; SOS1 [PMID 1374684, 1381348, 1652056, 2466336, 2833705, 7543144 and 167 more]; VAV2 [PMID 1374684, 1381348, 1652056, 2466336, 2833705, 7543144 and 164 more]; WASF1 [PMID 1374684, 1381348, 1652056, 2466336, 2833705, 7543144 and 152 more].
- USP6NL changes the state of RAB5A [PMID 11099046, 11703925, 15152255, 16423831].
- VAV2 changes the state of CDC42 [PMID 1429634, 1439791, 1956381, 7479768, 7721814, 7753201 and 126 more]; RAC1 [PMID 7479768, 7627555, 7721814, 7753201, 7980444, 8276860 and 234 more].
- WASL changes the state of ACTR2, ACTR3, ARPC1B, ARPC2, ARPC3, ARPC4, ARPC5 [PMID 10219243, 10995437, 11907268, 12181570, 14699061, 15048123 and 9 more]; RAC1 [PMID 7753201, 7980444, 8276860, 8297393, 8352776, 8643598 and 59 more].
- YWHAB changes the state of MAPK1, MAPK3 [PMID 1330321, 3287375, 7898932, 7992057, 8223433, 8226933 and 102 more].
- YWHAZ changes the state of RAF1 [PMID 1990291, 8180183, 8332195, 8503013, 9665134, 11134016 and 3 more].
- AKT1 controls phosphorylation of BAD [PMID 9346240, 9381178, 9580112, 9636168, 9651683, 10082559 and 118 more].
- Each of ARF6, PLD2, PRKCB, SFN, SOS1, STAT1, YWHAB, YWHAE, YWHAG, YWHAH, YWHAQ controls phosphorylation of MAPK1, MAPK3 [PMID 1330321, 7898932, 7992057, 8223433, 8226933, 8248196 and 68 more].
- BRAF controls phosphorylation of MAP2K1 [PMID 1330321, 7706312, 7731720, 7731726, 7760835, 7898932 and 151 more]; MAP2K2 [PMID 7706312, 7731720, 7760835, 7898932, 8223433, 8607979 and 93 more]; MAPK1, MAPK3 [PMID 1330321, 7898932, 7992057, 8223433, 8226933, 8248196 and 68 more].
- CDC42 controls phosphorylation of MAP3K1 [PMID 7600581, 7600582, 7992057, 8910292, 9305638, 9487126 and 9 more].
- DUSP1 controls phosphorylation of MAPK1, MAPK3 [PMID 7761091, 7939666, 8221888, 9430728, 17208316, 20463170 and 1 more].
- DUSP6 controls phosphorylation of MAPK1, MAPK3 [PMID 1330321, 7898932, 7992057, 8223433, 8226933, 8248196 and 77 more].
- EGF controls phosphorylation of SOS1 [PMID 10499589, 11099046, 15039778]; SRC [PMID 7513258, 10397732, 10675331, 11136732, 11257116, 11532961 and 15 more]; STAT1 [PMID 7741752, 8378775, 8621573]; STAT3 [PMID 7680434, 7741752, 8071311, 8140422, 8378774, 8378775 and 6 more].
- EGFR controls phosphorylation of SOS1 [PMID 10499589, 11099046, 15039778]; SRC [PMID 7513258, 10397732, 10675331, 11136732, 11257116, 11532961 and 15 more]; STAT1 [PMID 7657660, 7741752, 8378775, 8621573, 9153303, 12070153]; STAT3 [PMID 7680434, 7741752, 8071311, 8140422, 8378774, 8378775 and 8 more].
- GRB2 controls phosphorylation of MAP2K1 [PMID 1330321, 7731720, 7935374, 7992057, 8248196, 8394352 and 18 more]; MAPK1, MAPK3 [PMID 1330321, 7898932, 7992057, 8223433, 8226933, 8248196 and 72 more]; STAT3 [PMID 7680434, 7741752, 8071311, 8140422, 8378774, 8378775 and 6 more].
- HRAS controls phosphorylation of BRAF [PMID 1386920, 8073291, 8601312, 9560161, 11278445, 12917261 and 10 more]; RAF1 [PMID 1386920, 1639773, 1708096, 1990291, 1996324, 7760835 and 23 more].
- IQGAP1 controls phosphorylation of BRAF [PMID 8073291, 14970219, 16135787, 17563371, 18567582]; MAP2K1 [PMID 1330321, 7731720, 7992057, 8248196, 8503013, 9032297 and 10 more]; MAPK1, MAPK3 [PMID 1330321, 7898932, 7992057, 8223433, 8226933, 8248196 and 68 more].
- Each of KRAS, NRAS controls phosphorylation of BRAF [PMID 1386920, 8073291, 8601312, 9560161, 11278445, 12917261 and 10 more]; RAF1 [PMID 1386920, 1639773, 1708096, 1990291, 1996324, 7760835 and 20 more].
- KSR1 controls phosphorylation of BRAF [PMID 8601312, 12932319, 15710605, 19541618, 19933846]; MAP2K1 [PMID 1330321, 7731720, 7992057, 8248196, 8503013, 9032297 and 10 more]; MAP2K2 [PMID 16508002, 19219045, 19541618]; MAPK1, MAPK3 [PMID 1330321, 7898932, 7992057, 8223433, 8226933, 8248196 and 68 more]; RAF1 [PMID 1990291, 7477354, 7760835, 8180183, 8332195, 8503013 and 13 more].
- MAP2K1 controls phosphorylation of MAPK1 [PMID 1330321, 1381507, 7559390, 7651428, 7898932, 7992057 and 938 more]; MAPK3 [PMID 1330321, 1381507, 1835084, 7535768, 7559390, 7651428 and 1060 more].
- MAP2K2 controls phosphorylation of MAPK1 [PMID 1330321, 1381507, 7559390, 7651428, 7898932, 7992057 and 110 more]; MAPK3 [PMID 1330321, 1381507, 1835084, 7535768, 7559390, 7651428 and 1059 more].
- MAP2K4 controls phosphorylation of MAPK8 [PMID 7600581, 7600582, 7652575, 7839144, 7992057, 8137421 and 301 more]; MAPK9 [PMID 7600581, 7600582, 7992057, 8878481, 9162092, 9305638 and 122 more].
- MAP3K1 controls phosphorylation of MAP2K4 [PMID 7600582, 7855889, 7992057, 7997270, 8631303, 8910292 and 21 more].
- MAPK1 controls phosphorylation of ATF2 [PMID 7535770, 7737129, 7737130, 7824938, 10777545, 10821277 and 63 more]; BAD [PMID 10558990, 10597268, 10611223, 10976111, 11085518, 11577096 and 74 more]; BRAF [PMID 8621729, 14654779, 15302935, 15664191, 16508002, 16964243 and 22 more]; CAPN2 [PMID 10644690, 11319218, 14993287, 26248159]; ELK1 [PMID 7588619, 7889942, 8007980, 8262053, 8386592, 8477450 and 42 more]; JUN [PMID 1496019, 1922387, 7600582, 7737130, 7744008, 7992057 and 160 more]; KSR1 [PMID 19541618]; MAP2K1 [PMID 8013650, 8114697, 9351825, 10567369, 12609978, 14993270 and 18 more]; RAF1 [PMID 14654779, 15664191, 16407412, 19541618, 19933846, 20674547]; RPS6KA3 [PMID 9430688, 10856237, 12832467, 16626623, 16946300, 17785202 and 4 more]; RPS6KA4 [PMID 11018520, 12414794]; RPS6KA5 [PMID 9687510, 11018520, 12414794, 14578350, 15522277, 15568999 and 9 more]; SMAD1 [PMID 9335504, 11752591, 17289590, 19914168, 27014871].
- MAPK3 controls phosphorylation of ATF2 [PMID 7535770, 7737129, 7737130, 7824938, 10777545, 10821277 and 66 more]; BAD [PMID 10558990, 10597268, 10611223, 10976111, 11085518, 11577096 and 74 more]; BRAF [PMID 8621729, 14654779, 15302935, 15664191, 16508002, 16964243 and 28 more]; CAPN2 [PMID 10644690, 11319218, 14993287, 26248159]; ELK1 [PMID 7588619, 7889942, 8007980, 8262053, 8386592, 8477450 and 42 more]; JUN [PMID 1496019, 1922387, 7600582, 7737130, 7744008, 7992057 and 160 more]; KSR1 [PMID 19541618]; MAP2K1 [PMID 8013650, 8114697, 9351825, 10567369, 12609978, 14993270 and 14 more]; RAF1 [PMID 9933647, 14654779, 15642359, 15664191, 16093354, 16407412 and 22 more]; RPS6KA3 [PMID 9430688, 10856237, 12832467, 16626623, 18156174]; RPS6KA4 [PMID 11018520, 12414794]; RPS6KA5 [PMID 9687510, 11018520, 12414794, 14578350, 15522277, 15568999 and 9 more]; SMAD1 [PMID 9335504, 11752591].
- MAPK7 controls phosphorylation of MEF2C [PMID 9069290, 9384584, 11238956, 12640115, 12826611, 17003042 and 1 more].
- MAPK8 controls phosphorylation of JUN [PMID 1496019, 1922387, 7600582, 7652575, 7737130, 7744008 and 188 more].
- MAPK9 controls phosphorylation of JUN [PMID 1496019, 1922387, 7486667, 7600582, 7737130, 7744008 and 178 more].
- Each of MAPKAP1, MLST8 controls phosphorylation of AKT1 [PMID 10570282, 11136732, 12167717, 12682230, 12750173, 15262962 and 17 more].
- MTOR controls phosphorylation of AKT1 [PMID 8978681, 9228007, 9445477, 9690513, 9722592, 10377409 and 1277 more].
- PDPK1 controls phosphorylation of AKT1 [PMID 7637810, 8524413, 8617294, 8978681, 9065430, 9094314 and 1399 more]; RPS6KA3 [PMID 10480933, 10856237].
- PPP2CA controls phosphorylation of KSR1 [PMID 11741534, 12932319, 12932339]; RAF1 [PMID 7760835, 8601312, 8637718, 10205168, 11325826, 11494123 and 26 more].
- PPP2R1A controls phosphorylation of KSR1 [PMID 11741534, 12932319, 12932339]; RAF1 [PMID 7760835, 8601312, 8637718, 10205168, 11325826, 11494123 and 27 more].
- PPP2R2A controls phosphorylation of KSR1 [PMID 12932319]; RAF1 [PMID 12932319, 16239230].
- PPP5C controls phosphorylation of RAF1 [PMID 16892053, 21779496].
- PRKCA controls phosphorylation of MAPK1, MAPK3 [PMID 1330321, 7898932, 7992057, 8223433, 8226933, 8248196 and 68 more]; PLD1 [PMID 9989263, 10441128, 12429840].
- PRKCD controls phosphorylation of MYL11 [PMID 14747473].
- PRKCZ controls phosphorylation of PEBP1 [PMID 10891480, 12551925].
- PRRT2 controls phosphorylation of ELK1 [PMID 7889942, 8262053, 8386592, 9927426]; MAPK1, MAPK3 [PMID 1330321, 7898932, 7992057, 8223433, 8226933, 8248196 and 68 more].
- RAC1 controls phosphorylation of MAP2K4 [PMID 7600582, 7992057, 8910292, 9305638, 9889102, 10385525 and 8 more]; MAP3K1 [PMID 7600581, 7600582, 7992057, 8910292, 9305638, 9487126 and 9 more].
- RAF1 controls phosphorylation of MAP2K1 [PMID 1330321, 7706312, 7731720, 7731726, 7760835, 7898932 and 163 more]; MAP2K2 [PMID 7706312, 7731720, 7760835, 7898932, 8223433, 8607979 and 39 more]; MAPK1, MAPK3 [PMID 1330321, 7898932, 7992057, 8223433, 8226933, 8248196 and 70 more].
- RALA controls phosphorylation of SRC [PMID 7513258, 10397732, 10675331, 11136732, 11257116, 11532961 and 13 more].
- RICTOR controls phosphorylation of AKT1 [PMID 9736715, 10570282, 10574698, 10949937, 11136732, 11313365 and 27 more].
- RPS6KA3 controls phosphorylation of CREB1 [PMID 1545823, 2052361, 2573431, 7551568, 7608156, 7798217 and 137 more]; PDPK1 [PMID 10480933, 10856237]; RPS6 [PMID 1737763, 1939282, 3403539, 6698958, 10748124, 11513750 and 217 more]; SRF [PMID 8413226].
- RPS6KA4 controls phosphorylation of ATF1 [PMID 9687510, 11909979, 12414794]; CREB1 [PMID 1545823, 7798217, 7876182, 8552098, 8688081, 8887554 and 121 more].
- RPS6KA5 controls phosphorylation of ATF1 [PMID 8887554, 9687510, 11335727, 11909979, 12414794, 12660819 and 11 more]; CREB1 [PMID 1545823, 2052361, 2573431, 7551568, 7608156, 7798217 and 137 more].
- SRC controls phosphorylation of F2RL2 [PMID 17053785]; MAP2K1 [PMID 1330321, 7731720, 7992057, 8248196, 8503013, 9032297 and 10 more]; MAP3K2, SH2D2A [PMID 12640115].
- YWHAZ controls phosphorylation of MAPK1, MAPK3 [PMID 1330321, 7898932, 7992057, 8223433, 8226933, 8248196 and 68 more]; RAF1 [PMID 1990291, 8180183, 8332195, 8503013, 9665134, 11134016 and 3 more].
- Each of HRAS, KRAS, NRAS controls transport of BRAF [PMID 8073291, 8601312, 12932319, 14970219, 15710605, 16135787 and 4 more]; RAF1 [PMID 1639773, 1708096, 1990291, 1996324, 7760835, 8180183 and 13 more].
- IQGAP1 controls transport of BRAF [PMID 8073291, 14970219, 16135787, 17563371, 18567582].
- KSR1 controls transport of RAF1 [PMID 1990291, 7760835, 8180183, 8332195, 8503013, 8601312 and 27 more].
- RAC1 controls transport of ABI1, WASF2 [PMID 11777939, 12181570, 14765121, 15039778, 15048123, 15657136 and 5 more]; BRK1, CYFIP2, NCKAP1 [PMID 11777939, 12181570, 14765121, 15039778, 15048123, 15657136 and 6 more].
- YWHAZ controls transport of RAF1 [PMID 1990291, 8180183, 8332195, 8503013, 9665134, 11134016 and 3 more].
- Each of ATF1, MAPK9 controls expression of JUN [PMID 1406636, 1653949, 3136398, 9448004, 12414794].
- CREB1 controls expression of FOS [PMID 15466214].
- ELK1 controls expression of EGR1 [PMID 2072895, 2109185, 2189103, 3127059, 3672127, 7624335 and 20 more]; FOS [PMID 1310326, 7588619, 7889942, 8007980, 8262053, 8386592 and 9 more].
- Each of MAPK1, MAPK3 controls expression of DUSP1 [PMID 8221888, 12503606, 14609431, 17322878]; DUSP6 [PMID 8910287, 17322878]; ZFP36 [PMID 17322878].
- MAPK8 controls expression of JUN [PMID 1406636, 1653949, 3136398, 9448004, 12414794, 12719447].
- SRF controls expression of FOS [PMID 1310326, 7588619, 7600583, 7889942, 8007980, 8262053 and 15 more].
- Lecithin is consumed under control of PLD1 [PMID 1637333, 2123453, 7876145, 9797479, 9837959, 12388770 and 7 more]; PLD2 [PMID 1384468, 1637333, 2123453, 7876145, 9797479, 9837959 and 8 more].
- Phosphatidylcholine is consumed under control of PLD1, PLD2 [PMID 1637333, 2123453, 7876145, 9797479, 9837959, 12388770 and 7 more].
- Lecithin is used to produce 1,2-dihexadecanoyl-sn-glycerol-3-phosphate, choline [PMID 1384468, 1637333, 2123453, 7876145, 9797479, 9837959 and 8 more].
- Phosphatidylcholine is used to produce 1,2-dihexadecanoyl-sn-glycerol-3-phosphate, choline [PMID 1637333, 2123453, 7876145, 9797479, 9837959, 12388770 and 7 more].
- PLD1 controls production of choline [PMID 1637333, 2123453, 7876145, 8530346, 9140189, 9582313 and 17 more]; 1,2-dihexadecanoyl-sn-glycerol-3-phosphate [PMID 1637333, 2123453, 7876145, 9797479, 9837959, 12388770 and 7 more].
- PLD2 controls production of choline [PMID 1384468, 1637333, 2123453, 7876145, 8530346, 9140189 and 17 more]; 1,2-dihexadecanoyl-sn-glycerol-3-phosphate [PMID 1384468, 1637333, 2123453, 7876145, 9797479, 9837959 and 8 more].
- Found in complexes with one another: ABI1, BRK1, CYFIP2, NCKAP1, WASF2 [PMID 15070726, 16155590].
- Found in complexes with one another: ABI1, EPS8, SOS1 [PMID 14565974].
- Found in complexes with one another: ABI1, WASL [PMID 16155590].
- Found in complexes with one another: KSR1, SFN.
- Found in complexes with one another: KSR1, YWHAB.
- Found in complexes with one another: KSR1, YWHAE [PMID 17979178].
- Found in complexes with one another: KSR1, YWHAG.
- Found in complexes with one another: KSR1, YWHAH.
- Found in complexes with one another: KSR1, YWHAQ.
- Found in complexes with one another: KSR1, YWHAZ.
- Found in complexes with one another: ACTR2, ACTR3, ARPC1B, ARPC2, ARPC3, ARPC4, ARPC5 [PMID 9359840, 14681455, 26655834, 32661131].
- Found in complexes with one another: EPS8, USP6NL.
- Found in complexes with one another: MAPKAP1, MLST8, MTOR, RICTOR [PMID 12718876, 14681455, 15268862, 15467718, 15718470, 17041623 and 15 more].
- Found in complexes with one another: CALM1, SLC9A1.
- Found in complexes with one another: CALM2, SLC9A1.
- Found in complexes with one another: CALM3, SLC9A1.
- Found in complexes with one another: PIK3CA, PIK3R1 [PMID 10372961, 10508235, 11114738, 13678960, 14681455, 15689573 and 7 more].
- Found in complexes with one another: PIK3CB, PIK3R1 [PMID 10372961, 10508235, 11114738, 13678960, 14681455, 15689573 and 7 more].
- Found in complexes with one another: PPP2CA, PPP2R1A, PPP2R2A [PMID 10681496, 11588171, 12370081, 12506124, 15664191, 15761952 and 1 more].
- Found in complexes with one another: BRAF, RAF1 [PMID 16364920, 17979178, 18332145].
- Found in complexes with one another: PEBP1, RAF1.
- Found in complexes with one another: BAD, BCL2L1 [PMID 14634621, 14681455].
- Found in complexes with one another: EGF, EGFR.
- Found in complexes with one another: ELK1, SRF [PMID 7540136].
- Found in complexes with one another: MAP2K1, MAP2K2 [PMID 17979178, 24639526].
- Found in complexes with one another: MAP3K2, SH2D2A.
- Found in complexes with one another: STAT1, STAT3 [PMID 8662591, 12039028, 14681455, 15561601, 24058793].


Pathway: ErbB1 downstream signaling